GNPNAT1 (Homo sapiens): relations recorded in KEGG
Pathway Commons derived these pairs by rule from the database's reactions. Any PMIDs belong to those reactions, and may not test the pair.

GNPNAT1 catalyses a step that follows the step catalysed by AANAT; ACAA1 [PMID 6766863, 11330072]; ACAA2 [PMID 18371312]; ACACA; ACAT1 [PMID 5725512, 17371050]; ACSM5; ACSS2 [PMID 10843999, 12623130, 18675810]; AKR1B10; ALDH6A1 [PMID 1527093]; DLAT; GCAT; LPCAT2; NAGS; PAFAH2; PDHB; SAT2.
GNPNAT1 catalyses a step that precedes the step catalysed by AACS [PMID 7061490, 10843999, 12623130, 18675810, 20102333, 23396451]; AANAT; AASDHPPT [PMID 11286508, 12815048, 18675810]; ACAA1 [PMID 6766863, 11330072]; ACAA2 [PMID 18371312]; ACAT1 [PMID 5725512, 17371050]; ACOT2; ACSL4 [PMID 11889465, 12525535, 15292367, 18003621, 18675810, 28193492]; ACSM5; ACSS2 [PMID 10843999, 12623130, 18675810]; AKR1B10; ALAS1; ALAS2; ALDH6A1 [PMID 1527093, 10947204]; ASAH1; AWAT2; BAAT [PMID 9153233, 10092594, 10578051, 10817395, 10884298, 10944470 and 6 more]; CERS1; CES5A; COASY; CPT1A [PMID 44, 3955080, 7551818, 7977144, 8214594, 8491807 and 29 more]; CPT1B [PMID 44, 3955080, 7551818, 7977144, 8214594, 8491807 and 29 more]; CPT1C [PMID 44, 3955080, 7551818, 7977144, 8214594, 8491807 and 28 more]; CPT2 [PMID 44, 1528846, 3955080, 7551818, 7977144, 8214594 and 29 more]; DLAT.
GNPNAT1 catalyses a step that precedes the step catalysed by DLD [PMID 2365818, 3718468, 9621512]; DLST; ELOVL6; GCAT; GPAT3; HIBCH; JMJD7-PLA2G4B; LPCAT2; LPCAT4; NAGS; OGDH; OGDHL; PAFAH2; PDHB; PIGW; PLA2G10; PLA2G12A; PLA2G12B; PLA2G1B; PLA2G2A; PLA2G2C; PLA2G2D; PLA2G2E; PLA2G2F; PLA2G3.
GNPNAT1 catalyses a step that precedes the step catalysed by PLA2G4A; PLA2G4B; PLA2G4E; PLA2G5; PLA2G6; PLB1; PPT1; SAT2; SCP2 [PMID 10706581]; SLC27A5 [PMID 10479480, 10749848, 11980911, 16357361, 16868315, 17495600 and 2 more]; SOAT1; SPTLC1; SUCLA2; SUCLG1; SUCLG2.